Organism: Homo sapiens
Specific function: Acts as a selective Mg(2+) transporter (By similarity).

Gene Ontology:
Cellular component: integral to membrane; plasma membrane; early endosome
Molecular function: magnesium ion transmembrane transporter activity

Protein: Magnesium transporter NIPA2 (gene NIPA2, UniProt Q8N8Q9, HMDBP11859, locus 15q11.2); also called Non-imprinted in Prader-Willi/Angelman syndrome region protein 2